CPD-14358 (cpd24315) in ModelSEED biochemistry

formula C34H39N3O16PR2S, charge -1; SMILES *[NH2+][C@@H](COP(=O)([O-])OCC(C)(C)[C@@H](O)C(=O)NCCC(=O)NCCSC(=O)[C@@H](O)c1cc2cc3cc(O)cc(O)c3c([O-])c2c(O)c1C(=O)CC(C)=O)C(*)=O

Synonyms: (2S)-2-hydroxy-2-[4,5,7,10-tetrahydroxy-3-(3-oxobutanoyl)anthracen-2-yl]acetyl-[PKS-acp]

MetaCyc CPD-14358

Consumed in:
- NADP + CPD-14358 <=> NADPH + H+ + CPD-14357 (rxn23636, EC 1.1.1.-)
- CPD-14358 <=> H+ + (4S)-2-acetyl-3,4,8,10,11,12-hexahydroxy-1,4-dihydrotetracen-1-one + Polyketide-ACP-Proteins (rxn23637)